S-methyl-5'-thioadenosine degradation III (MetaCyc pathway; reactions matched in BKMS-react)

1. S-methyl-5'-thioadenosine + H2O = S-methyl-5'-thioinosine + NH3
   enzyme: S-methyl-5'-thioadenosine deaminase (EC 3.5.4.31); adenosine deaminase (EC 3.5.4.4) [Homo sapiens ADA2, ADA, LACC1; Mus musculus Ada, Lacc1; Escherichia coli K-12 add, pgeF]
   note: natural substrates
   ids: MetaCyc RXN-10035; SABIO-RK 14985; BRENDA BR49648
2. S-methyl-5'-thioinosine + phosphate = hypoxanthine + S-methyl-5-thio-alpha-D-ribose 1-phosphate
   enzyme: purine-nucleoside phosphorylase (EC 2.4.2.1) [Homo sapiens LACC1, PNP; Mus musculus Lacc1, Pnp; Saccharomyces cerevisiae S288C PNP1; Escherichia coli K-12 deoD, pgeF, ppnP, xapA; Bacillus subtilis subsp. subtilis str. 168 deoD, pgeF, punA]; S-methyl-5'-thioadenosine phosphorylase (EC 2.4.2.28) [Homo sapiens LACC1, MTAP; Mus musculus Lacc1, Mtap; Saccharomyces cerevisiae S288C MEU1; Escherichia coli K-12 pgeF]; S-methyl-5'-thioinosine phosphorylase (EC 2.4.2.44)
   note: natural substrates
   ids: MetaCyc RXN-12241; BRENDA BR49469
Gene names in square brackets are Swiss-Prot proteins with that EC number.